MNXR191561: rhamnopyranosyl-N-acetylglucosaminyl-diphospho-decaprenol beta-1,4/1,5-galactofuranosyltransferase

Reaction: 2 UDP + beta-D-galactofuranosyl-(1->5)-beta-D-galactofuranosyl-(1->4)-alpha-L-rhamnosyl-(1->3)-N-acetyl-alpha-D-glucosaminyl-diphospho-trans,octa-cis-decaprenol + 2 H(+) = 2 UDP-alpha-D-galactofuranose + alpha-L-rhamnosyl-(1->3)-N-acetyl-alpha-D-glucosaminyl-diphospho-trans,octa-cis-decaprenol
Mass and charge balanced.
Compounds:
- UDP (MNXM1102128; chebi:58223), C9H11N2O12P2, charge -3, SMILES O=C1C=CN([C@@H]2O[C@H](COP(=O)([O-])OP(=O)([O-])[O-])[C@@H](O)[C@H]2O)C(=O)N1
- beta-D-galactofuranosyl-(1->5)-beta-D-galactofuranosyl-(1->4)-alpha-L-rhamnosyl-(1->3)-N-acetyl-alpha-D-glucosaminyl-diphospho-trans,octa-cis-decaprenol (MNXM1108561; chebi:67210), C76H125NO26P2, charge -2, SMILES CC(=O)N[C@H]1[C@@H](OP(=O)([O-])OP(=O)([O-])OC/C=C(/C)CC/C=C(/C)CC/C=C(/C)CC/C=C(/C)CC/C=C(/C)CC/C=C(/C)CC/C=C(/C)CC/C=C(/C)CC/C=C(\C)CCC=C(C)C)O[C@H](CO)[C@@H](O)[C@@H]1O[C@@H]1O[C@@H](C)[C@H](O[C@@H]2O[C@@H]([C@@H](CO)O[C@@H]3O[C@@H]([C@H](O)CO)[C@H](O)[C@H]3O)[C@H](O)[C@H]2O)[C@@H](O)[C@H]1O
- H(+) (MNXM1; mnx:PROTON), H, charge 1, SMILES [H+]
- UDP-alpha-D-galactofuranose (MNXM1102185; chebi:66915), C15H22N2O17P2, charge -2, SMILES O=C1C=CN([C@@H]2O[C@H](COP(=O)([O-])OP(=O)([O-])O[C@H]3O[C@@H]([C@H](O)CO)[C@H](O)[C@H]3O)[C@@H](O)[C@H]2O)C(=O)N1
- alpha-L-rhamnosyl-(1->3)-N-acetyl-alpha-D-glucosaminyl-diphospho-trans,octa-cis-decaprenol (MNXM1364557; chebi:67209), C64H105NO16P2, charge -2, SMILES CC(=O)N[C@H]1[C@@H](OP(=O)([O-])OP(=O)([O-])OC/C=C(/C)CC/C=C(/C)CC/C=C(/C)CC/C=C(/C)CC/C=C(/C)CC/C=C(/C)CC/C=C(/C)CC/C=C(/C)CC/C=C(\C)CCC=C(C)C)O[C@H](CO)[C@@H](O)[C@@H]1O[C@@H]1O[C@@H](C)[C@H](O)[C@@H](O)[C@H]1O
EC numbers: 2.4.1.287 (rhamnopyranosyl-N-acetylglucosaminyl-diphospho-decaprenol beta-1,4/1,5-galactofuranosyltransferase)

The same reaction in each source database:
- MetaCyc RXN-13597: 2 UDP-alpha-D-galactofuranose + alpha-L-rhamnopyranosyl-(1->3)-N-acetyl-alpha-D-glucosaminyl-diphospho-trans,octacis-decaprenol => beta-D-galactofuranosyl-(1->5)-beta-D-galactofuranosyl-(1->4)-alpha-L-rhamnopyranosyl-(1->3)-N-acetyl-alpha-D-glucosaminyl-diphospho-trans,octacis-decaprenol + 2 UDP + 2 H+
- Rhea 34379: alpha-L-rhamnosyl-(1->3)-N-acetyl-alpha-D-glucosaminyl-diphospho-trans,octa-cis-decaprenol + 2 UDP-alpha-D-galactofuranose = beta-D-galactofuranosyl-(1->5)-beta-D-galactofuranosyl-(1->4)-alpha-L-rhamnosyl-(1->3)-N-acetyl-alpha-D-glucosaminyl-diphospho-trans,octa-cis-decaprenol + 2 UDP + 2 H(+)
- ModelSEED rxn40972: 2 UDP-D-galacto-1,4-furanose + Rha-GlcNAc-P-P-C50 = 2 UDP + beta-D-Galf-(1->5)-beta-D-Galf-Rha-GlcNAc-P-P-C50
